A KEGG ortholog group

## Reactions catalysed
* Acetyl-CoA + Ethanol <=> CoA + Ethyl acetate (R11957)

## Functional classification
* KEGG Orthology (KO) > Not Included in Pathway or Brite > Unclassified: metabolism > Enzymes with EC numbers
* Enzymes > 2. Transferases > 2.3  Acyltransferases > 2.3.1  Transferring groups other than aminoacyl groups > 2.3.1.268  this ortholog

The ortholog described above: ethanol O-acetyltransferase
KEGG ortholog K22586
Symbol: EAT1
EC: 2.3.1.268

## Genes in model organisms
* Saccharomyces cerevisiae (budding yeast): EAT1

## References
* Kruis AJ et al. Ethyl acetate production by the elusive alcohol acetyltransferase from yeast. Metab Eng 41:92-101 (2017) doi:10.1016/j.ymben.2017.03.004
